Decreased, Sodium reabsorption
Key event 821, AOP-Wiki

Level of organisation: Organ
Organ: kidney
Component: process renal absorption (GO:0070293), object sodium(1+) (CHEBI:29101), action decreased
Upstream events: Occurrence, Cytoplasmic vacuolization (Renal tubule); Occurrence, Cystic dilatation (renal tubule); Occurrence, Cytoplasmic vacuolization (podocyte)
Downstream events: Occurrence, Kidney toxicity
Taxa (evidence): Sprague-Dawley, human

Part of:
- Kidney dysfunction by decreased thyroid hormone (AOP 128, as key event)